copper(II) nitrate
Carassius gibelio, Comparative Toxicogenomics Database, MeSH C516433

Copper(II) nitrate results in decreased expression of mRNA:
- PRLR (PMID 20488257)

Copper(II) nitrate results in increased expression of mRNA:
- THRB (PMID 20488257)
